Signed pathway graph from Reactome. Organism: Homo sapiens.

- phospho CD28:B7-1/B7-2 is a complex of ATP, Lck/Fyn, CD28 bound to B7 ligands
- ADP is released or formed from ATP, Lck/Fyn, CD28 bound to B7 ligands
- CD28:B7-1 is a complex of CD28 homodimer, CD80 (B7-1) homodimer
- CD28:Gads is a complex of phospho CD28:B7-1/B7-2, GRAP2
- CD28:B7-2 is a complex of CD28 homodimer, UniProt:P42081 CD86 subunit 24 329 24-329

Genes (4): CD28, CD80, CD86, GRAP2

Pathway: CD28 co-stimulation